12-ketoendrin
Drosophila melanogaster, Comparative Toxicogenomics Database, MeSH C041597

Interactions in context:
- 12-ketoendrin inhibits the reaction [1-(4-ethynylphenyl)-4-propyl-2,6,7-trioxabicyclo(2.2.2)octane binds to RDL protein] (PMID 7885191)
